Curated chemical-gene interactions, Comparative Toxicogenomics Database
Organism: organism not stated

Interactions in context:
- the compound inhibits the reaction [TNF protein results in increased secretion of IL6 protein] (PMID 20188080)
- TNF protein promotes the reaction [the compound results in increased abundance of Nitric Oxide] (PMID 20188080)

Compound: 4-methylumbelliferyl acetate (MeSH C032078)
